Organism: Homo sapiens
Source: CORUM
Cell line: HEK293T cells
Purification: coimmunoprecipitation
Reference: PMID 20067994

Subunits (3):
- RAC1 (Rac family small GTPase 1): Ras-related C3 botulinum toxin substrate 1
- RHOA (ras homolog family member A): Transforming protein RhoA
- VANGL2 (VANGL planar cell polarity protein 2): Vang-like protein 2

Complex: RAC1-RHOA-VANGL2 complex
